Organism: Campylobacter fetus subsp. fetus (strain 82-40)

Member: Fructose-1,6-bisphosphatase class 1, gene fbp (CFF8240_0794), UniProt A0RP36, EC 3.1.3.11
  beta-D-fructose 1,6-bisphosphate + H2O = beta-D-fructose 6-phosphate + phosphate [RHEA:11064]
  Cofactors: Mg(2+)
  Location: Cytoplasm
  Evidence for the pathway: by sequence model

Pathway: gluconeogenesis (carbohydrate biosynthesis) in Campylobacter fetus subsp. fetus (strain 82-40).
